ESR1: innate immunity interactions
Curated in InnateDB. Organism: Homo sapiens.

- Complex of 3 interactors (physical association). coimmunoprecipitation, epithelial cell, breast adenocarcinoma cell line, PMID 11689445
- Complex of 4 interactors (physical association; CCND1 dna). coimmunoprecipitation, epithelial cell, breast adenocarcinoma cell line, PMID 15808510
- Complex of 4 interactors (transcriptional regulation; MYC dna). chromatin immunoprecipitation assays, epithelial cell, breast adenocarcinoma cell line, PMID 17502350
- EBAG9 physically interacts with ESR1 (physical interaction; EBAG9 dna). chromatin immunoprecipitation assays, epithelial cell, breast adenocarcinoma cell line, PMID 15808510; cross-linking study, PMID 15808510
- ELAVL1 interacts with ESR1 (transcriptional regulation; ESR1 rna). coimmunoprecipitation, epithelial cell, breast adenocarcinoma cell line, PMID 18279945
- ESR1 interacts with CCND1 (physical association; CCND1 dna). chromatin immunoprecipitation assays, epithelial cell, breast adenocarcinoma cell line, PMID 15808510; cross-linking study, PMID 15808510
- ESR1 interacts with CEBPD (physical association; ESR1 dna). chromatin immunoprecipitation assay, keratinocyte, breast, PMID 21072181
- ESR1 interacts with MYC (physical association; MYC dna). chromatin immunoprecipitation assays, epithelial cell, breast adenocarcinoma cell line, PMID 15808510; cross-linking study, PMID 15808510
- ESR1 interacts with Ncoa2 (physical association). fluorescence microscopy, PMID 11117532; pull down, PMID 8643509
- ESR1 physically interacts with CHUK (physical interaction). coimmunoprecipitation, epithelial cell, breast adenocarcinoma cell line, PMID 15808510; unspecified method, PMID 15808510
- ESR1 physically interacts with Crebbp (physical interaction). pull down, PMID 8616895
- ESR1 physically interacts with TRIM25 (physical interaction; TRIM25 dna). anti tag coimmunoprecipitation, kidney cell line, PMID 17418098; coimmunoprecipitation, epithelial cell, breast adenocarcinoma cell line, PMID 17418098; enzymatic study, PMID 17418098; pull down, PMID 17418098
- EZH2 physically interacts with ESR1 (physical interaction). gst pull down, PMID 17502350; coimmunoprecipitation, epithelial cell, breast adenocarcinoma cell line, PMID 17502350; pull down, PMID 17502350
- FGFR2 interacts with ESR1 (physical association; FGFR2 dna). chromatin immunoprecipitation assay, epithelial cell, breast adenocarcinoma cell line, PMID 24290378
- GREB1 interacts with ESR1 (physical association; GREB1 dna). chromatin immunoprecipitation assay, epithelial cell, breast adenocarcinoma cell line, PMID 24290378
- IGF1R interacts with ESR1 (physical association). coimmunoprecipitation, epithelial cell, breast adenocarcinoma cell line, PMID 14764897; affinity chromatography technology, PMID 16113100; affinity chromatography technology, PMID 14764897; affinity chromatography technology, PMID 24051437
- KAT5 physically interacts with ESR1 (physical interaction). anti tag coimmunoprecipitation, kidney cell line, PMID 17418098; two hybrid, PMID 11591700
- NFKB1 physically interacts with ESR1 (physical interaction). gst pull down, PMID 7651415
- PAK1 physically interacts with ESR1 (physical interaction). pull down, PMID 12374744; anti bait coimmunoprecipitation, endometrial adenocarcinoma, PMID 16452229; enzymatic study, PMID 12374744
- PIK3CA physically interacts with ESR1 (physical interaction). coimmunoprecipitation, epithelial cell, aorta, PMID 11029009
- PIK3R1 physically interacts with ESR1 (physical interaction). coimmunoprecipitation, endothelial cell, aorta, PMID 11029009; gst pull down, PMID 11029009
- Phosphorylation of ESR1 by MAPK1 (phosphorylation; ESR1 as enzyme target, MAPK1 as enzyme). protein kinase assay, PMID 15655247
- Phosphorylation of ESR1 by AKT2 (phosphorylation; AKT2 as enzyme, ESR1 as enzyme target). protein kinase assay, breast cancer cell, PMID 11507039
- Phosphorylation of ESR1 by PAK1 (phosphorylation; PAK1 as enzyme, ESR1 as enzyme target). protein kinase assay, breast adenocarcinoma cell line, PMID 12374744
- RPS6KA3 physically interacts with ESR1 (physical interaction). anti tag coimmunoprecipitation, fibroblast, kidney cell line, PMID 11432835
- TSC2 interacts with ESR1 (physical association). anti tag coimmunoprecipitation, kidney cell line, PMID 15039427; pull down, PMID 15039427; coimmunoprecipitation, respiratory smooth muscle, PMID 15851513; pull down, PMID 15851513; anti tag coimmunoprecipitation, kidney cell line, PMID 15851513; affinity chromatography technology, PMID 15039427